RHEA:21248: RNA-directed RNA polymerase (part 4 of 13)

Enzyme classification: EC 2.7.7.48, RNA-directed RNA polymerase; EC 2.7.7.6, DNA-directed RNA polymerase
Equation: RNA(n) + a ribonucleoside 5'-triphosphate = RNA(n+1) + diphosphate
Participants:
- RNA(n): POLYMER:14527; formula H2O(C5H7O6PR)n, charge (0)(-1)n; polymer of CHEBI:140395
- a ribonucleoside 5'-triphosphate [nucleoside 5'-triphoshate(4−)]: CHEBI:61557; formula C5H8O13P3R, charge -4; SMILES *[C@@H]1O[C@H](COP(=O)([O-])OP(=O)([O-])OP(=O)([O-])[O-])[C@@H](O)[C@H]1O
- RNA(n+1): POLYMER:17342; formula H2O(C5H7O6PR)n+1, charge (0)(-1)n+1; polymer of CHEBI:140395
- diphosphate [diphosphate(3−)]: CHEBI:33019; formula HO7P2, charge -3; SMILES O=P([O-])([O-])OP(=O)([O-])O
Status: approved, chemically balanced.
Gene Ontology function: GO:0034062 5'-3' RNA polymerase activity
Cross-references: EcoCyc DNA-DIRECTED-RNA-POLYMERASE-RXN; MetaCyc DNA-DIRECTED-RNA-POLYMERASE-RXN; MetaCyc RNA-DIRECTED-RNA-POLYMERASE-RXN; KEGG R00444

- Corynebacterium diphtheriae (strain ATCC 700971 / NCTC 13129 / Biotype gravis): rpoB, DNA-directed RNA polymerase subunit beta (P60280; by sequence model); rpoZ, DNA-directed RNA polymerase subunit omega (P60333; by sequence model); rpoA, DNA-directed RNA polymerase subunit alpha (Q6NJ63; by sequence model); rpoC, DNA-directed RNA polymerase subunit beta' (Q6NJF6; by sequence model)
- Corynebacterium efficiens (strain DSM 44549 / YS-314 / AJ 12310 / JCM 11189 / NBRC 100395): rpoA, DNA-directed RNA polymerase subunit alpha (Q8FS33; by sequence model); rpoC, DNA-directed RNA polymerase subunit beta' (Q8FS96; by sequence model); rpoB, DNA-directed RNA polymerase subunit beta (Q8FS97; by sequence model); rpoZ, DNA-directed RNA polymerase subunit omega (Q8FT46; by sequence model)
- Corynebacterium glutamicum (strain ATCC 13032 / DSM 20300 / JCM 1318 / BCRC 11384 / CCUG 27702 / LMG 3730 / NBRC 12168 / NCIMB 10025 / NRRL B-2784 / 534): rpoZ, DNA-directed RNA polymerase subunit omega (Q8NQ43; by sequence model); rpoA, DNA-directed RNA polymerase subunit alpha (Q8NSV2; by sequence model); rpoC, DNA-directed RNA polymerase subunit beta' (Q8NT25; by sequence model); rpoB, DNA-directed RNA polymerase subunit beta (Q8NT26; by sequence model)
- Corynebacterium glutamicum (strain R): rpoB, DNA-directed RNA polymerase subunit beta (A4QBG2; by sequence model); rpoC, DNA-directed RNA polymerase subunit beta' (A4QBG3; by sequence model); rpoA, DNA-directed RNA polymerase subunit alpha (A4QBQ7; by sequence model)
- Corynebacterium jeikeium (strain K411): rpoB, DNA-directed RNA polymerase subunit beta (Q4JT32; by sequence model); rpoC, DNA-directed RNA polymerase subunit beta' (Q4JT33; by sequence model); rpoA, DNA-directed RNA polymerase subunit alpha (Q4JTC2; by sequence model); rpoZ, DNA-directed RNA polymerase subunit omega (Q4JVH5; by sequence model)
- Corynebacterium kroppenstedtii (strain DSM 44385 / JCM 11950 / CIP 105744 / CCUG 35717): rpoC, DNA-directed RNA polymerase subunit beta' (C4LL70; by sequence model); rpoB, DNA-directed RNA polymerase subunit beta (C4LL71; by sequence model)
- Corynebacterium urealyticum (strain ATCC 43042 / DSM 7109): rpoZ, DNA-directed RNA polymerase subunit omega (B1VDN5; by sequence model); rpoB, DNA-directed RNA polymerase subunit beta (B1VES1; by sequence model); rpoC, DNA-directed RNA polymerase subunit beta' (B1VES2; by sequence model)
- Cosavirus A (isolate Human/Pakistan/0553/-) (HCoSV-A): Genome polyprotein (B8XTP8; by sequence model)
- Cowpea chlorotic mottle virus (CCMV): ORF2a, RNA-directed RNA polymerase 2a (P20179; by sequence model)
- Cowpea mosaic virus (strain SB) (CPMV): RNA1 polyprotein (P03600; by sequence model)
- Cowpea severe mosaic virus (strain DG) (CPSMV): RNA1 polyprotein (P36312; by sequence model)
- Cowpox virus (strain Brighton Red) (CPV): RPO132, DNA-directed RNA polymerase 132 kDa polypeptide (P17474)
- Cowpox virus (strain GRI-90 / Grishak) (CPV): RPO132, DNA-directed RNA polymerase 132 kDa polypeptide (Q80DV1)
- Coxiella burnetii (strain CbuG_Q212) (Coxiella burnetii (strain Q212)): rpoZ, DNA-directed RNA polymerase subunit omega (B6J202; by sequence model); rpoA, DNA-directed RNA polymerase subunit alpha (B6J238; by sequence model); rpoB, DNA-directed RNA polymerase subunit beta (B6J270; by sequence model)
- Coxiella burnetii (strain CbuK_Q154) (Coxiella burnetii (strain Q154)): rpoA, DNA-directed RNA polymerase subunit alpha (B6J5F7; by sequence model); rpoZ, DNA-directed RNA polymerase subunit omega (B6J5T7; by sequence model)
- Coxiella burnetii (strain Dugway 5J108-111): rpoA, DNA-directed RNA polymerase subunit alpha (A9KD06; by sequence model); rpoC, DNA-directed RNA polymerase subunit beta' (A9KD37; by sequence model); rpoB, DNA-directed RNA polymerase subunit beta (A9KD39; by sequence model); rpoZ, DNA-directed RNA polymerase subunit omega (A9KGR6; by sequence model)
- Coxiella burnetii (strain RSA 331 / Henzerling II): rpoB, DNA-directed RNA polymerase subunit beta (A9NAL4; by sequence model); rpoC, DNA-directed RNA polymerase subunit beta' (A9NAL6; by sequence model); rpoA, DNA-directed RNA polymerase subunit alpha (A9NAZ5; by sequence model); rpoZ, DNA-directed RNA polymerase subunit omega (A9NB36; by sequence model)
- Coxiella burnetii (strain RSA 493 / Nine Mile phase I): rpoB, DNA-directed RNA polymerase subunit beta (P0C8S4; by sequence model); rpoZ, DNA-directed RNA polymerase subunit omega (Q83EL6; by sequence model); rpoA, DNA-directed RNA polymerase subunit alpha (Q83EQ2; by sequence model); rpoC, DNA-directed RNA polymerase subunit beta' (Q83ET0; by sequence model)
- Coxsackievirus A16 (strain G-10): Genome polyprotein (Q65900; by sequence model)
- Coxsackievirus A16 (strain Tainan/5079/98): Genome polyprotein (Q9QF31; by sequence model)
- Coxsackievirus A21 (strain Coe): Genome polyprotein (P22055; by sequence model)
- Coxsackievirus A24 (strain EH24/70): Genome polyprotein (P36290; by sequence model)
- Coxsackievirus A9 (strain Griggs): Genome polyprotein (P21404; by sequence model)
- Coxsackievirus B1 (strain Japan): Genome polyprotein (P08291; by sequence model)
- Coxsackievirus B2 (strain Ohio-1): Genome polyprotein (Q9YLG5; by sequence model)
- Coxsackievirus B3 (strain Nancy): Genome polyprotein (P03313; by sequence model)
- Coxsackievirus B3 (strain Woodruff): Genome polyprotein (Q66282; by sequence model)
- Coxsackievirus B4 (strain E2) (CVB4): Genome polyprotein (Q86887; by sequence model)
- Coxsackievirus B4 (strain JVB / Benschoten / New York/51): Genome polyprotein (P08292; by sequence model)
- Coxsackievirus B5 (strain Peterborough / 1954/UK/85): Genome polyprotein (Q03053; by sequence model)
- Coxsackievirus B6 (strain Schmitt): Genome polyprotein (Q9QL88; by sequence model)
- Cricetulus griseus (Chinese hamster) (Cricetulus barabensis griseus): POLR2A, DNA-directed RNA polymerase II subunit RPB1 (P11414; physiological direction left-to-right and right-to-left; by similarity)
- Cricket paralysis virus (isolate Teleogryllus commodus/Australia/CrPVVIC/1968) (CrPV): ORF1, Replicase polyprotein (Q9IJX4; by sequence model)
- Crimean-Congo hemorrhagic fever virus (strain Nigeria/IbAr10200/1970) (CCHFV): L, RNA-directed RNA polymerase L (Q6TQR6; by sequence model)
- Crithopsis delileana (Delile's crithopsis) (Elymus delileanus): rpoA, DNA-directed RNA polymerase subunit alpha (P92225; by sequence model)
- Crocosphaera subtropica (strain ATCC 51142 / BH68) (Cyanothece sp. (strain ATCC 51142)): rpoC1, DNA-directed RNA polymerase subunit gamma (B1WP07; by sequence model); rpoC2, DNA-directed RNA polymerase subunit beta' (B1WZT6; by sequence model)
- Cronobacter sakazakii (strain ATCC BAA-894) (Enterobacter sakazakii): rpoA, DNA-directed RNA polymerase subunit alpha (A7MPF8; by sequence model); rpoZ, DNA-directed RNA polymerase subunit omega (A7MQB3; by sequence model); rpoC, DNA-directed RNA polymerase subunit beta' (A7MQQ8; by sequence model); rpoB, DNA-directed RNA polymerase subunit beta (A7MQQ9; by sequence model)
- Crucihimalaya wallichii (Rock-cress) (Arabidopsis campestris): rpoC2, DNA-directed RNA polymerase subunit beta'' (A4QKS1; by sequence model); rpoC1, DNA-directed RNA polymerase subunit beta' (A4QKS2; by sequence model); rpoB, DNA-directed RNA polymerase subunit beta (A4QKS3; by sequence model); rpoA, DNA-directed RNA polymerase subunit alpha (A4QKW3; by sequence model)
- Cryphonectria hypovirus 1 (strain EP713) (CHV-1/EP713) (Chestnut blight fungus hypovirulence-associated virus): ORFB polyprotein (Q04350)
- Cryphonectria hypovirus 1 (strain Euro7) (CHV-1/Euro7) (Chestnut blight fungus hypovirulence-associated virus): ORFB polyprotein (Q9YTU2)
- Cryphonectria parasitica mitovirus 1 (strain American chestnut tree/New Jersey/NB631) (CMV1) (Cryphonectria mitovirus 1): RNA-directed RNA polymerase (Q33339)
- Cryphonectria parasitica mycoreovirus 1 (strain 9B21) (CpMYRV-1): RNA-directed RNA polymerase VP1 (Q7TDB6)
- Cryptomeria japonica (Japanese cedar) (Cupressus japonica): rpoC1, DNA-directed RNA polymerase subunit beta' (B1VKH4; by sequence model); rpoC2, DNA-directed RNA polymerase subunit beta'' (B1VKH5; by sequence model)
- Cryptosporidium parvum virus 1 (strain KSU-1): RNA-directed RNA polymerase (O15925; by sequence model)
- Cucumber green mottle mosaic virus (strain watermelon SH) (CGMMV): Replicase large subunit (P69514; by sequence model)
- Cucumber green mottle mosaic virus (strain watermelon W) (CGMMV): Replicase large subunit (P69515)
- Cucumber mosaic virus (strain As) (CMV): ORF2a, RNA-directed RNA polymerase 2a (O39436; by sequence model)
- Cucumber mosaic virus (strain B) (CMV): ORF2a, RNA-directed RNA polymerase 2a (Q66136; by sequence model)
- Cucumber mosaic virus (strain FNY) (CMV): ORF2a, RNA-directed RNA polymerase 2a (P16490; by sequence model)
- Cucumber mosaic virus (strain Iizuka) (CMV): ORF2a, RNA-directed RNA polymerase 2a (Q83262; by sequence model)
- Cucumber mosaic virus (strain Ixora) (CMV): ORF2a, RNA-directed RNA polymerase 2a (Q66117; by sequence model)
- Cucumber mosaic virus (strain K) (CMV): ORF2a, RNA-directed RNA polymerase 2a (Q86783; by sequence model)
- Cucumber mosaic virus (strain Kor) (CMV): ORF2a, RNA-directed RNA polymerase 2a (Q96711; by sequence model)
- Cucumber mosaic virus (strain MB-8) (CMV): ORF2a, RNA-directed RNA polymerase 2a (Q66145; by sequence model)
- Cucumber mosaic virus (strain NT9) (CMV): ORF2a, RNA-directed RNA polymerase 2a (O40977; by sequence model)
- Cucumber mosaic virus (strain Q) (CMV): ORF2a, RNA-directed RNA polymerase 2a (P06012; by sequence model)
- Cucumber mosaic virus (strain Y) (CMV): ORF2a, RNA-directed RNA polymerase 2a (Q83265; by sequence model)
- Cucumber necrosis virus (CNV): ORF1, RNA-directed RNA polymerase (P15187; by sequence model)
- Cucumis sativus (Cucumber): rpoA, DNA-directed RNA polymerase subunit alpha (Q4VZK3; by sequence model); rpoB, DNA-directed RNA polymerase subunit beta (Q4VZP1; by sequence model); rpoC1, DNA-directed RNA polymerase subunit beta' (Q4VZP2; by sequence model); rpoC2, DNA-directed RNA polymerase subunit beta'' (Q4VZP3; by sequence model)
- Cupixi mammarenavirus (isolate Rat/Brasil/BeAn 119303/1970) (CPXV): L, RNA-directed RNA polymerase L (Q6XQH2; by sequence model)
- Cupriavidus metallidurans (strain ATCC 43123 / DSM 2839 / NBRC 102507 / CH34) (Ralstonia metallidurans): rpoB, DNA-directed RNA polymerase subunit beta (Q1LI20; by sequence model); rpoC, DNA-directed RNA polymerase subunit beta' (Q1LI21; by sequence model); rpoA, DNA-directed RNA polymerase subunit alpha (Q1LI63; by sequence model); rpoZ, DNA-directed RNA polymerase subunit omega (Q1LQ33; by sequence model)
- Cupriavidus necator (strain ATCC 17699 / DSM 428 / KCTC 22496 / NCIMB 10442 / H16 / Stanier 337) (Ralstonia eutropha): rpoB, DNA-directed RNA polymerase subunit beta (Q0K606; by sequence model); rpoC, DNA-directed RNA polymerase subunit beta' (Q0K607; by sequence model); rpoA, DNA-directed RNA polymerase subunit alpha (Q0K645; by sequence model); rpoZ, DNA-directed RNA polymerase subunit omega (Q0KD22; by sequence model)
- Cupriavidus pinatubonensis (strain JMP 134 / LMG 1197) (Cupriavidus necator (strain JMP 134)): rpoB, DNA-directed RNA polymerase subunit beta (Q46WD4; by sequence model); rpoC, DNA-directed RNA polymerase subunit beta' (Q46WD5; by sequence model); rpoA, DNA-directed RNA polymerase subunit alpha (Q46WG9; by sequence model); rpoZ, DNA-directed RNA polymerase subunit omega (Q46YE9; by sequence model)
- Cupriavidus taiwanensis (strain DSM 17343 / BCRC 17206 / CCUG 44338 / CIP 107171 / LMG 19424 / R1) (Ralstonia taiwanensis (strain LMG 19424)): rpoZ, DNA-directed RNA polymerase subunit omega (B3R3N5; by sequence model); rpoA, DNA-directed RNA polymerase subunit alpha (B3R7E3; by sequence model); rpoC, DNA-directed RNA polymerase subunit beta' (B3R7T5; by sequence model); rpoB, DNA-directed RNA polymerase subunit beta (B3R7T6; by sequence model)
- Cuscuta exaltata (Tall dodder): rpoC2, DNA-directed RNA polymerase subunit beta'' (A8W3B4; by sequence model); rpoC1, DNA-directed RNA polymerase subunit beta' (A8W3B5; by sequence model); rpoB, DNA-directed RNA polymerase subunit beta (A8W3B6; by sequence model); rpoA, DNA-directed RNA polymerase subunit alpha (A8W3F3; by sequence model)
- Cuscuta japonica (Japanese dodder): rpoA, DNA-directed RNA polymerase subunit alpha (Q49CA2; by sequence model)
- Cuscuta reflexa (Southern Asian dodder): rpoC2, DNA-directed RNA polymerase subunit beta'' (A7M956; by sequence model); rpoC1, DNA-directed RNA polymerase subunit beta' (A7M957); rpoB, DNA-directed RNA polymerase subunit beta (A7M958); rpoA, DNA-directed RNA polymerase subunit alpha (Q8SKY1; by sequence model)
- Cutibacterium acnes (strain DSM 16379 / KPA171202) (Propionibacterium acnes): rpoB, DNA-directed RNA polymerase subunit beta (Q6A6K6; by sequence model); rpoC, DNA-directed RNA polymerase subunit beta' (Q6A6K7; by sequence model); rpoA, DNA-directed RNA polymerase subunit alpha (Q6A6R1; by sequence model); rpoZ, DNA-directed RNA polymerase subunit omega (Q6A8H5; by sequence model)
- Cyanidioschyzon merolae (strain NIES-3377 / 10D) (Unicellular red alga): rpoC, DNA-directed RNA polymerase subunit beta'-beta'' (Q85FR6; by sequence model); rpoB, DNA-directed RNA polymerase subunit beta (Q85FR7; by sequence model); rpoA, DNA-directed RNA polymerase subunit alpha (Q85FU3; by sequence model); rpoZ, Putative DNA-directed RNA polymerase subunit omega (Q85G45)
- Cyanidium caldarium (Red alga): rpoC1, DNA-directed RNA polymerase subunit beta' (O19897; by sequence model); rpoZ, Putative DNA-directed RNA polymerase subunit omega (O19907); rpoA, DNA-directed RNA polymerase subunit alpha (Q9TLV2; by sequence model); rpoC2, DNA-directed RNA polymerase subunit beta'' (Q9TM34; by sequence model); rpoB, DNA-directed RNA polymerase subunit beta (Q9TM35; by sequence model)
- Cyanophora paradoxa: rpoC1, DNA-directed RNA polymerase subunit beta' (P42080; by sequence model); rpoA, DNA-directed RNA polymerase subunit alpha (P48118; by sequence model); rpoB, DNA-directed RNA polymerase subunit beta (P48119; by sequence model); rpoC2, DNA-directed RNA polymerase subunit beta'' (P48120; by sequence model)
- Cyanothece sp. (strain PCC 7425 / ATCC 29141): rpoZ, DNA-directed RNA polymerase subunit omega (B8HNJ0; by sequence model); rpoC1, DNA-directed RNA polymerase subunit gamma (B8HTV9; by sequence model)
- Cycas necrotic stunt virus (CNSV): RNA1 polyprotein (Q8QVV0; by sequence model)
- Cycas taitungensis (Prince sago) (Cycas taiwaniana): rpoC2, DNA-directed RNA polymerase subunit beta'' (A6H5F7; by sequence model); rpoC1, DNA-directed RNA polymerase subunit beta' (A6H5F8; by sequence model); rpoB, DNA-directed RNA polymerase subunit beta (A6H5F9; by sequence model); rpoA, DNA-directed RNA polymerase subunit alpha (A6H5L3; by sequence model)
- Cymbidium ringspot virus (CymRSV): ORF1, RNA-directed RNA polymerase (P17459; by sequence model)
- Cytophaga hutchinsonii (strain ATCC 33406 / DSM 1761 / CIP 103989 / NBRC 15051 / NCIMB 9469 / D465): rpoB, DNA-directed RNA polymerase subunit beta (Q11QA5; by sequence model); rpoC, DNA-directed RNA polymerase subunit beta' (Q11QA6; by sequence model); rpoA, DNA-directed RNA polymerase subunit alpha (Q11QD8; by sequence model)
- Danio rerio (Zebrafish) (Brachydanio rerio): polr1b, DNA-directed RNA polymerase I subunit RPA2 (B8JKD7; physiological direction left-to-right; by similarity)
- Daucus carota (Wild carrot): rpoA, DNA-directed RNA polymerase subunit alpha (Q0G9T0; by sequence model); rpoB, DNA-directed RNA polymerase subunit beta (Q0G9X0; by sequence model); rpoC1, DNA-directed RNA polymerase subunit beta' (Q0G9X1; by sequence model); rpoC2, DNA-directed RNA polymerase subunit beta'' (Q0G9X2; by sequence model)
- Debaryomyces hansenii (strain ATCC 36239 / CBS 767 / BCRC 21394 / JCM 1990 / NBRC 0083 / IGC 2968) (Yeast) (Torulaspora hansenii): RPC1, DNA-directed RNA polymerase III subunit RPC1 (Q6BI69)
- Dechloromonas aromatica (strain RCB): rpoZ, DNA-directed RNA polymerase subunit omega (Q479A9; by sequence model); rpoA, DNA-directed RNA polymerase subunit alpha (Q47J77; by sequence model); rpoC, DNA-directed RNA polymerase subunit beta' (Q47JA9; by sequence model); rpoB, DNA-directed RNA polymerase subunit beta (Q47JB0; by sequence model)
- Deformed wing virus (DWV): Genome polyprotein (Q8B3M2; by sequence model)
- Dehalococcoides mccartyi (strain ATCC BAA-2100 / JCM 16839 / KCTC 5957 / BAV1): rpoB, DNA-directed RNA polymerase subunit beta (A5FRK5; by sequence model); rpoC, DNA-directed RNA polymerase subunit beta' (A5FRK6; by sequence model)
- Dehalococcoides mccartyi (strain ATCC BAA-2266 / KCTC 15142 / 195) (Dehalococcoides ethenogenes (strain 195)): rpoC, DNA-directed RNA polymerase subunit beta' (Q3Z8V3; by sequence model); rpoB, DNA-directed RNA polymerase subunit beta (Q3Z8V4; by sequence model); rpoA, DNA-directed RNA polymerase subunit alpha (Q3Z953; by sequence model)
- Dehalococcoides mccartyi (strain CBDB1): rpoC, DNA-directed RNA polymerase subunit beta' (Q3ZX00; by sequence model); rpoB, DNA-directed RNA polymerase subunit beta (Q3ZX01; by sequence model); rpoA, DNA-directed RNA polymerase subunit alpha (Q3ZZP6; by sequence model)
- Deinococcus deserti (strain DSM 17065 / CIP 109153 / LMG 22923 / VCD115): rpoZ, DNA-directed RNA polymerase subunit omega (C1CZ29; by sequence model)
- Deinococcus geothermalis (strain DSM 11300 / CIP 105573 / AG-3a): rpoA, DNA-directed RNA polymerase subunit alpha (Q1IX99; by sequence model); rpoB, DNA-directed RNA polymerase subunit beta (Q1J0P6; by sequence model); rpoC, DNA-directed RNA polymerase subunit beta' (Q1J0P7; by sequence model); rpoZ, DNA-directed RNA polymerase subunit omega (Q1J1S9; by sequence model)
- Deinococcus radiodurans (strain ATCC 13939 / DSM 20539 / JCM 16871 / CCUG 27074 / LMG 4051 / NBRC 15346 / NCIMB 9279 / VKM B-1422 / R1): rpoZ, DNA-directed RNA polymerase subunit omega (Q9RRJ6); rpoA, DNA-directed RNA polymerase subunit alpha (Q9RSJ6; by sequence model); rpoB, DNA-directed RNA polymerase subunit beta (Q9RVV9; by sequence model); rpoC, DNA-directed RNA polymerase subunit beta' (Q9RVW0; by sequence model)
- Delftia acidovorans (strain DSM 14801 / SPH-1): rpoB, DNA-directed RNA polymerase subunit beta (A9BR98; by sequence model); rpoC, DNA-directed RNA polymerase subunit beta' (A9BR99; by sequence model); rpoA, DNA-directed RNA polymerase subunit alpha (A9BRX5; by sequence model); rpoZ, DNA-directed RNA polymerase subunit omega (A9BTA2; by sequence model)
- Dengue virus type 1 (strain Brazil/97-11/1997) (DENV-1): Genome polyprotein (P27909; by sequence model)
- Dengue virus type 1 (strain Nauru/West Pac/1974) (DENV-1): Genome polyprotein (P17763; by sequence model)
- Dengue virus type 1 (strain Singapore/S275/1990) (DENV-1): Genome polyprotein (P33478; by sequence model)
- Dengue virus type 2 (isolate Thailand/0168/1979) (DENV-2): Genome polyprotein (P14337; by sequence model)
- Dengue virus type 2 (strain 16681-PDK53) (DENV-2): Genome polyprotein (P29991; by sequence model)
- Dengue virus type 2 (strain Jamaica/1409/1983) (DENV-2): Genome polyprotein (P07564; by sequence model)
- Dengue virus type 2 (strain Peru/IQT2913/1996) (DENV-2): Genome polyprotein (Q9WDA6; by sequence model)
- Dengue virus type 2 (strain Puerto Rico/PR159-S1/1969) (DENV-2): Genome polyprotein (P12823; by sequence model)
- Dengue virus type 2 (strain Thailand/16681/1984) (DENV-2): Genome polyprotein (P29990; by sequence model)
- Dengue virus type 2 (strain Thailand/NGS-C/1944) (DENV-2): Genome polyprotein (P14340; by sequence model)
- Dengue virus type 3 (strain China/80-2/1980) (DENV-3): Genome polyprotein (Q99D35; by sequence model)
- Dengue virus type 3 (strain Martinique/1243/1999) (DENV-3): pol, Genome polyprotein (Q6YMS3; by sequence model)
- Dengue virus type 3 (strain Singapore/8120/1995) (DENV-3): Genome polyprotein (Q5UB51; by sequence model)
- Dengue virus type 4 (strain Dominica/814669/1981) (DENV-4): Genome polyprotein (P09866; by sequence model)
- Dengue virus type 4 (strain Philippines/H241/1956) (DENV-4): Genome polyprotein (Q58HT7; by sequence model)
- Dengue virus type 4 (strain Singapore/8976/1995) (DENV-4): Genome polyprotein (Q5UCB8; by sequence model)
- Dengue virus type 4 (strain Thailand/0348/1991) (DENV-4): Genome polyprotein (Q2YHF0; by sequence model)
- Dengue virus type 4 (strain Thailand/0476/1997) (DENV-4): Genome polyprotein (Q2YHF2; by sequence model)
- Desulfatibacillum aliphaticivorans: rpoZ, DNA-directed RNA polymerase subunit omega (B8F9J5; by sequence model); rpoB, DNA-directed RNA polymerase subunit beta (B8FEU1; by sequence model)
- Desulfitobacterium hafniense (strain DSM 10664 / DCB-2): rpoZ, DNA-directed RNA polymerase subunit omega (B8FSC1; by sequence model); rpoB, DNA-directed RNA polymerase subunit beta (B8G1V8; by sequence model); rpoA, DNA-directed RNA polymerase subunit alpha (B8G1Z4; by sequence model)
- Desulfitobacterium hafniense (strain Y51): rpoZ, DNA-directed RNA polymerase subunit omega (Q24TX5; by sequence model); rpoA, DNA-directed RNA polymerase subunit alpha (Q250K4; by sequence model); rpoC, DNA-directed RNA polymerase subunit beta' (Q250N9; by sequence model); rpoB, DNA-directed RNA polymerase subunit beta (Q250P0; by sequence model)
- Desulforamulus reducens (strain ATCC BAA-1160 / DSM 100696 / MI-1) (Desulfotomaculum reducens): rpoB, DNA-directed RNA polymerase subunit beta (A4J103; by sequence model); rpoC, DNA-directed RNA polymerase subunit beta' (A4J104; by sequence model); rpoA, DNA-directed RNA polymerase subunit alpha (A4J139; by sequence model)
- Desulforapulum autotrophicum (strain ATCC 43914 / DSM 3382 / VKM B-1955 / HRM2) (Desulfobacterium autotrophicum): rpoA, DNA-directed RNA polymerase subunit alpha (C0Q9U7; by sequence model); rpoB, DNA-directed RNA polymerase subunit beta (C0Q9X9; by sequence model); rpoZ, DNA-directed RNA polymerase subunit omega (C0QKM9; by sequence model)
- Desulforudis audaxviator (strain MP104C): rpoA, DNA-directed RNA polymerase subunit alpha (B1I1B3; by sequence model); rpoC, DNA-directed RNA polymerase subunit beta' (B1I1M9; by sequence model)
- Desulfosudis oleivorans (strain DSM 6200 / JCM 39069 / Hxd3) (Desulfococcus oleovorans): rpoB, DNA-directed RNA polymerase subunit beta (A8ZV51; by sequence model); rpoC, DNA-directed RNA polymerase subunit beta' (A8ZV52; by sequence model); rpoA, DNA-directed RNA polymerase subunit alpha (A8ZV82; by sequence model)
- Desulfotalea psychrophila (strain LSv54 / DSM 12343): rpoA, DNA-directed RNA polymerase subunit alpha (Q6AP43; by sequence model); rpoC, DNA-directed RNA polymerase subunit beta' (Q6AP77; by sequence model); rpoB, DNA-directed RNA polymerase subunit beta (Q6AP78; by sequence model)
- Desulfovibrio desulfuricans (strain ATCC 27774 / DSM 6949 / MB): rpoA, DNA-directed RNA polymerase subunit alpha (B8IYL7; by sequence model); rpoB, DNA-directed RNA polymerase subunit beta (B8J1A8; by sequence model); rpoZ, DNA-directed RNA polymerase subunit omega (B8J412; by sequence model)
- Dhori virus (strain Indian/1313/61) (Dho): P2, RNA-directed RNA polymerase catalytic subunit (P27153; by sequence model)
- Dichelobacter nodosus (strain VCS1703A): rpoC, DNA-directed RNA polymerase subunit beta' (A5EX69; by sequence model); rpoB, DNA-directed RNA polymerase subunit beta (A5EX70; by sequence model); rpoA, DNA-directed RNA polymerase subunit alpha (A5EX94; by sequence model); rpoZ, DNA-directed RNA polymerase subunit omega (A5EXW8; by sequence model)
- Dictyoglomus thermophilum (strain ATCC 35947 / DSM 3960 / H-6-12): rpoZ, DNA-directed RNA polymerase subunit omega (B5YF48; by sequence model)
- Dictyoglomus turgidum (strain DSM 6724 / Z-1310): rpoZ, DNA-directed RNA polymerase subunit omega (B8E0X9; by sequence model)
- Dictyostelium discoideum (Social amoeba): polr2a, DNA-directed RNA polymerase II subunit rpb1 (P35084); polr1b, DNA-directed RNA polymerase I subunit rpa2 (Q54BM1; physiological direction left-to-right; by similarity); polr3b, DNA-directed RNA polymerase III subunit rpc2 (Q54IZ9); polr2b, DNA-directed RNA polymerase II subunit rpb2 (Q54J75); polr3a, DNA-directed RNA polymerase III subunit rpc1 (Q86AQ5); polr1a, DNA-directed RNA polymerase I subunit rpa1 (Q86H36)
- Dinoroseobacter shibae (strain DSM 16493 / NCIMB 14021 / DFL 12): rpoZ, DNA-directed RNA polymerase subunit omega (A8LLD2; by sequence model); rpoB, DNA-directed RNA polymerase subunit beta (A8LM40; by sequence model); rpoC, DNA-directed RNA polymerase subunit beta' (A8LM41; by sequence model)
- Dioscorea elephantipes (Elephant's foot yam) (Testudinaria elephantipes): rpoC2, DNA-directed RNA polymerase subunit beta'' (A6MMJ7; by sequence model); rpoC1, DNA-directed RNA polymerase subunit beta' (A6MMJ8; by sequence model); rpoB, DNA-directed RNA polymerase subunit beta (A6MMJ9; by sequence model); rpoA, DNA-directed RNA polymerase subunit alpha (A6MMN9; by sequence model)
- Dobrava-Belgrade orthohantavirus (DOBV) (Dobrava virus): L, RNA-directed RNA polymerase L (Q806Y6; by sequence model)
- Draba nemorosa (Woodland whitlowgrass): rpoC2, DNA-directed RNA polymerase subunit beta'' (A4QL09; by sequence model); rpoC1, DNA-directed RNA polymerase subunit beta' (A4QL10; by sequence model); rpoB, DNA-directed RNA polymerase subunit beta (A4QL11; by sequence model); rpoA, DNA-directed RNA polymerase subunit alpha (A4QL51; by sequence model)
- Drimys granadensis: rpoA, DNA-directed RNA polymerase subunit alpha (Q06GW5; by sequence model); rpoB, DNA-directed RNA polymerase subunit beta (Q06H05; by sequence model); rpoC1, DNA-directed RNA polymerase subunit beta' (Q06H06; by sequence model); rpoC2, DNA-directed RNA polymerase subunit beta'' (Q06H07; by sequence model)
- Drosophila C virus (strain EB) (DCV): ORF1, Replicase polyprotein (O36966; by sequence model)
- Drosophila melanogaster (Fruit fly): Polr2A, DNA-directed RNA polymerase II subunit RPB1 (P04052); Polr2B, DNA-directed RNA polymerase II subunit RPB2 (P08266); Polr1B, DNA-directed RNA polymerase I subunit RPA2 (P20028; physiological direction left-to-right; by similarity); Polr3B, DNA-directed RNA polymerase III subunit RPC2 (P25167); PolR1A, DNA-directed RNA polymerase I subunit A (P91875; physiological direction left-to-right; by similarity)
- Drosophila melanogaster sigma virus (isolate Drosophila/USA/AP30/2005) (DMelSV): L, RNA-directed RNA polymerase L (C6S3N3; by sequence model)
- Drosophila x virus (isolate Chung/1996) (DXV): VP1, RNA-directed RNA polymerase (Q91CD5; by sequence model)
- Dugbe virus (isolate ArD44313) (DUGV): L, RNA-directed RNA polymerase L (Q66431; by sequence model)
- Eastern equine encephalitis virus (EEEV) (Eastern equine encephalomyelitis virus): Polyprotein P1234 (Q66580; by sequence model)
- Eastern equine encephalitis virus (strain Florida 91-469) (EEEV) (Eastern equine encephalomyelitis virus): Polyprotein P1234 (Q4QXJ8; by sequence model)
- Eastern equine encephalitis virus (strain PE-0.0155) (EEEV) (Eastern equine encephalomyelitis virus): Polyprotein P1234 (Q306W6; by sequence model)
- Eastern equine encephalitis virus (strain PE-3.0815) (EEEV) (Eastern equine encephalomyelitis virus): Polyprotein P1234 (Q306W8; by sequence model)
- Echovirus 1 (strain Human/Egypt/Farouk/1951) (E-1): Genome polyprotein (O91734; by sequence model)
- Echovirus 11 (strain Gregory): Genome polyprotein (P29813; by sequence model)
- Echovirus 12 (strain Travis): Genome polyprotein (Q66575; by sequence model)
- Echovirus 30 (strain Bastianni): Genome polyprotein (Q9WN78; by sequence model)
- Echovirus 5 (strain Noyce): Genome polyprotein (Q9YLJ1; by sequence model)
- Echovirus 6 (strain Charles): Genome polyprotein (Q66474; by sequence model)
- Echovirus 9 (strain Barty): Genome polyprotein (Q66577; by sequence model)
- Echovirus 9 (strain Hill): Genome polyprotein (Q66849; by sequence model)
- Ectopseudomonas mendocina (strain ymp) (Pseudomonas mendocina): rpoA, DNA-directed RNA polymerase subunit alpha (A4XZ65; by sequence model); rpoC, DNA-directed RNA polymerase subunit beta' (A4XZ96; by sequence model); rpoB, DNA-directed RNA polymerase subunit beta (A4XZ97; by sequence model); rpoZ, DNA-directed RNA polymerase subunit omega (A4Y0M0; by sequence model)
- Ectromelia virus (strain Moscow) (ECTV) (Mousepox virus): RPO132, DNA-directed RNA polymerase 132 kDa polypeptide (Q8JL90)
- Edge Hill virus (EHV): Genome polyprotein (C8XPB2; by sequence model)
- Edwardsiella ictaluri (strain 93-146): rpoZ, DNA-directed RNA polymerase subunit omega (C5B9B3; by sequence model); rpoB, DNA-directed RNA polymerase subunit beta (C5BHE3; by sequence model)
- Eggplant mosaic virus: Non-structural replication polyprotein (P20126; by sequence model)
- Ehrlichia canis (strain Jake): rpoA, DNA-directed RNA polymerase subunit alpha (Q3YRN2; by sequence model); rpoZ, DNA-directed RNA polymerase subunit omega (Q3YSH8; by sequence model); rpoC, DNA-directed RNA polymerase subunit beta' (Q3YST4; by sequence model); rpoB, DNA-directed RNA polymerase subunit beta (Q3YST5; by sequence model)
- Ehrlichia chaffeensis (strain ATCC CRL-10679 / Arkansas): rpoC, DNA-directed RNA polymerase subunit beta' (Q2GFP4; by sequence model); rpoZ, DNA-directed RNA polymerase subunit omega (Q2GG39; by sequence model); rpoA, DNA-directed RNA polymerase subunit alpha (Q2GH33; by sequence model); rpoB, DNA-directed RNA polymerase subunit beta (Q8KWX2; by sequence model)
- Ehrlichia ruminantium (strain Gardel): rpoC, DNA-directed RNA polymerase subunit beta' (Q5FFD8; by sequence model); rpoB, DNA-directed RNA polymerase subunit beta (Q5FFD9; by sequence model); rpoA, DNA-directed RNA polymerase subunit alpha (Q5FFS1; by sequence model); rpoZ, DNA-directed RNA polymerase subunit omega (Q5FHG7; by sequence model)
- Ehrlichia ruminantium (strain Welgevonden): rpoA, DNA-directed RNA polymerase subunit alpha (Q5HAU5; by sequence model); rpoZ, DNA-directed RNA polymerase subunit omega (Q5HBN0; by sequence model); rpoC, DNA-directed RNA polymerase subunit beta' (Q5HC04; by sequence model); rpoB, DNA-directed RNA polymerase subunit beta (Q5HC05; by sequence model)
- Ehrlichia sennetsu (Neorickettsia sennetsu): rpoB, DNA-directed RNA polymerase subunit beta (Q93MK9; by sequence model)
- Ehrlichia sennetsu (strain ATCC VR-367 / Miyayama) (Neorickettsia sennetsu): rpoB, DNA-directed RNA polymerase subunit beta (Q2GD90; by sequence model); rpoC, DNA-directed RNA polymerase subunit beta' (Q2GD91; by sequence model); rpoA, DNA-directed RNA polymerase subunit alpha (Q2GEB6; by sequence model); rpoZ, DNA-directed RNA polymerase subunit omega (Q2GF15; by sequence model)
- Eidolon helvum bat coronavirus CMR704-P12 (Ei-BatCoV_C704): rep, Replicase polyprotein 1ab (A0A2Z4EVM4; by sequence model)
- Eilat virus (EILV): Polyprotein P1234 (J9U6E6; by sequence model)
- Eimeria tenella (Coccidian parasite): rpoB, DNA-directed RNA polymerase subunit beta (Q7YN57)
- Elusimicrobium minutum (strain Pei191): rpoC, DNA-directed RNA polymerase subunit beta' (B2KEN0; by sequence model)
- Elymus californicus (California bottlebrush grass) (Hystrix californica): rpoA, DNA-directed RNA polymerase subunit alpha (Q8MAI9; by sequence model)
- Elymus canadensis (Canada wild rye): rpoA, DNA-directed RNA polymerase subunit alpha (Q7H6I5; by sequence model)
- Elymus festucoides (Bunch-grass) (Festucopsis festucoides): rpoA, DNA-directed RNA polymerase subunit alpha (P93968; by sequence model)
- Elymus hystrix (Eastern bottlebrush grass) (Hystrix patula): rpoA, DNA-directed RNA polymerase subunit alpha (Q8MAI8; by sequence model)
- Emiliania huxleyi (Coccolithophore) (Pontosphaera huxleyi): rpoA, DNA-directed RNA polymerase subunit alpha (Q4G347; by sequence model); rpoC2, DNA-directed RNA polymerase subunit beta'' (Q4G3A5; by sequence model); rpoC1, DNA-directed RNA polymerase subunit beta' (Q4G3A6; by sequence model); rpoB, DNA-directed RNA polymerase subunit beta (Q4G3A7; by sequence model)
- Encephalitozoon cuniculi (strain GB-M1) (Microsporidian parasite): RPB2, DNA-directed RNA polymerase II subunit RPB2 (Q8SR75); RPB1, DNA-directed RNA polymerase II subunit RPB1 (Q8SSC4)
- Encephalomyocarditis virus: Genome polyprotein (P03304; by sequence model)
- Encephalomyocarditis virus (strain Rueckert) (EMCV): Genome polyprotein (Q66765; by sequence model)
- Encephalomyocarditis virus (strain emc-b nondiabetogenic): Genome polyprotein (P17593; by sequence model)
- Encephalomyocarditis virus (strain emc-d diabetogenic): Genome polyprotein (P17594; by sequence model)
- Endomicrobium trichonymphae: rpoC, DNA-directed RNA polymerase subunit beta' (B1GZ76; by sequence model)
- Enterobacter sp. (strain 638): rpoZ, DNA-directed RNA polymerase subunit omega (A4W500; by sequence model); rpoB, DNA-directed RNA polymerase subunit beta (A4W5A7; by sequence model); rpoC, DNA-directed RNA polymerase subunit beta' (A4W5A8; by sequence model); rpoA, DNA-directed RNA polymerase subunit alpha (A4WFA3; by sequence model)
- Enterobacteria phage GA (Bacteriophage GA): RNA-directed RNA polymerase beta chain (P07393; by similarity)
- Enterobacteria phage JP34 (Bacteriophage JP34): RNA-directed RNA polymerase beta chain (P34701)
- Enterobacteria phage SP (Bacteriophage SP): RNA-directed RNA polymerase subunit beta (P09675; by similarity)
- Enterobacteria phage T3 (Bacteriophage T3): 1, DNA-directed RNA polymerase (P07659; by sequence model)
- Enterobacteria phage fr (Bacteriophage fr): RNA-directed RNA polymerase beta chain (P15965; by similarity)
- Enterococcus faecalis (strain ATCC 700802 / V583): rpoB, DNA-directed RNA polymerase subunit beta (Q82Z40; by sequence model); rpoC, DNA-directed RNA polymerase subunit beta' (Q82Z41; by sequence model); rpoZ, DNA-directed RNA polymerase subunit omega (Q82ZD6; by sequence model); rpoY, DNA-directed RNA polymerase subunit epsilon (Q82ZX4; by sequence model); rpoA, DNA-directed RNA polymerase subunit alpha (Q839D9; by sequence model)
- Enterococcus faecium (Streptococcus faecium): rpoB, DNA-directed RNA polymerase subunit beta (Q8GCR3; by sequence model); rpoB, DNA-directed RNA polymerase subunit beta (Q8GCR4; by sequence model); rpoB, DNA-directed RNA polymerase subunit beta (Q8GCR5; by sequence model); rpoB, DNA-directed RNA polymerase subunit beta (Q8GCR6; by sequence model)
- Equine arteritis virus (strain Bucyrus) (EAV): rep, Replicase polyprotein 1ab (P19811; by sequence model)
- Eremopyrum distans (Distant wheatgrass) (Agropyron distans): rpoA, DNA-directed RNA polymerase subunit alpha (P93974; by sequence model)
- Eremothecium gossypii (strain ATCC 10895 / CBS 109.51 / FGSC 9923 / NRRL Y-1056) (Yeast) (Ashbya gossypii): RPB2, DNA-directed RNA polymerase II subunit RPB2 (Q753Q4); RPB1, DNA-directed RNA polymerase II subunit RPB1 (Q75A34); RPA2, DNA-directed RNA polymerase I subunit RPA2 (Q75DS1; physiological direction left-to-right; by similarity)
- Eriocheir sinensis reovirus (isolate China/905) (EsRV): RNA-directed RNA polymerase (Q698V5)
- Erwinia tasmaniensis (strain DSM 17950 / CFBP 7177 / CIP 109463 / NCPPB 4357 / Et1/99): rpoB, DNA-directed RNA polymerase subunit beta (B2VG96; by sequence model); rpoC, DNA-directed RNA polymerase subunit beta' (B2VG97; by sequence model); rpoZ, DNA-directed RNA polymerase subunit omega (B2VL59; by sequence model)
- Erysimum latent virus (ELV): Non-structural replication polyprotein (P35928; by sequence model)
- Erythrobacter litoralis (strain HTCC2594): rpoC, DNA-directed RNA polymerase subunit beta' (Q2N5Q5; by sequence model); rpoB, DNA-directed RNA polymerase subunit beta (Q2N5Q7; by sequence model); rpoZ, DNA-directed RNA polymerase subunit omega (Q2N7Q3; by sequence model); rpoA, DNA-directed RNA polymerase subunit alpha (Q2N9D7; by sequence model)
- Escherichia coli (strain 55989 / EAEC): rpoZ, DNA-directed RNA polymerase subunit omega (B7L773; by sequence model); rpoB, DNA-directed RNA polymerase subunit beta (B7LA80; by sequence model)
- Escherichia coli (strain ATCC 8739 / DSM 1576 / NBRC 3972 / NCIMB 8545 / WDCM 00012 / Crooks): rpoC, DNA-directed RNA polymerase subunit beta' (B1IUQ9; by sequence model); rpoB, DNA-directed RNA polymerase subunit beta (B1IUR0; by sequence model); rpoZ, DNA-directed RNA polymerase subunit omega (B1IYV1; by sequence model)
- Escherichia coli (strain K12 / DH10B): rpoZ, DNA-directed RNA polymerase subunit omega (B1X982; by sequence model); rpoB, DNA-directed RNA polymerase subunit beta (B1XBY9; by sequence model); rpoC, DNA-directed RNA polymerase subunit beta' (B1XBZ0; by sequence model)
- Escherichia coli (strain K12 / MC4100 / BW2952): rpoZ, DNA-directed RNA polymerase subunit omega (C4ZXP1; by sequence model); rpoB, DNA-directed RNA polymerase subunit beta (C5A0S7; by sequence model)
